Reaction: D-Glucuronate + NAD+ + H2O <=> D-Glucarate + NADH + H+
KEGG reaction R09447

## Equation
D-Glucuronate + NAD+ + H2O <=> D-Glucarate + NADH + H+

## Compounds
H2O (C00001, H2O)
NAD+ (C00003, C21H28N7O14P2)
NADH (C00004, C21H29N7O14P2)
H+ (C00080, H)
D-Glucuronate (C00191, C6H10O7)
D-Glucarate (C00818, C6H10O8)

## Substrate-product pairs
NAD+ / NADH (RC00001)
D-Glucuronate / D-Glucarate (RC00194)

## Cross-references
RHEA: 36338
